MAPK pathway signaling, driver mutation distribution among hematopoietic cells and the various drugs that can target mutated hematopoietic cells
Histiocyte Society blueprint for Langerhans cell histiocytosis research: from cell-of-origin to a more comprehensive cure. Francesco Pegoraro, et al. Haematologica. 2025 Nov 01;110(11). PMC12580689, F2

MAPK pathway signaling, driver mutation distribution among hematopoietic cells and the various drugs that can target mutated hematopoietic cells. (A) Cartoon depicting the main components of the mitogen-activated protein kinase (MAPK) pathway, its normal activation via cell surface receptors binding hormones, growth factors or cytokines, versus aberrant activation via mutated proteins such as BRAFV600E. The drugs indicated on the right target a specific component of this pathway. Note that mutations in other Raf family members (a-Raf and c-Raf/RAF1) are found far more rarely than BRAFV600E or other b-Raf mutations in Langerhans cell histiocytosis lesions. (B) Overview of hematopoietic progenitor-like multipotent hematopoietic stem cells – megakaryocyte-erythrocyte progenitors, lymphoid-primed multipotent progenitors, common lymphoid progenitors and myeloid committed progenitors with granulocyte, macrophage, osteoclast and dendritic cell differentiation potential – and lineage cells derived from these progenitor cells. Lineage cells depicted in red reportedly express mutated MAPK pathway-associated proteins. HSC: hematopoietic stem cell; MEP: megakaryocyte-erythrocyte progenitor; LMPP: lymphoid-primed multipotent progenitor; CLP: common lymphoid progenitor; GMODP: myeloid committed progenitor with granulocyte, macrophage, osteoclast and dendritic cell differentiation potential; gran: granulocyte; mono: monocyte; Mac: macrophage; mDC: myeloid dendritic cell; NK: natural killer cell
